Cpsf3: innate immunity interactions
Curated in InnateDB. Organism: Mus musculus.

Eed physically associates with Cpsf3 (physical association). coimmunoprecipitation, stem cell, embryo, PMID 24457600